MNXR199367: reaction in the MetaNetX namespace

Reaction: nitrite + 5-oxo-L-lysine = 6-diazo-5-oxo-L-norleucine + 2 H2O
Mass and charge balanced.

The same reaction in each source database:
- MetaCyc RXN-22524: nitrite + 5-oxo-L-lysine => 6-diazo-5-oxo-L-norleucine + 2 H2O
